# HisR regulon

Organism: Dorea formicigenerans ATCC 27755
Source: RegPrecise 3
Regulator type: Transcription factor
Regulation mode: repressor
Size: 9 genes in 3 operons
Method: comparative genomics reconstruction; positions are relative to the first gene's start codon

Regulated operons:
Operon hisR
  Site: AAATTTACTGTGTTAAAATG at -61 (score 5.3)
  hisR (DORFOR_03026): Predicted histidine repressor, TrpR family
Operon hisX-hisY-hisZ
  Site: CGATTTAGCGTGGTAAAGTA at -154 (score 5.3)
  hisX (DORFOR_00662): Histidine ABC transporter, histidine-binding protein (TC 3.A.1)
  hisY (DORFOR_00661): Histidine ABC transporter, permease protein
  hisZ (DORFOR_00660): Histidine ABC transporter, ATP-binding protein
Operon hisZ-hisG-hisD-hisB-hisIE
  Site: TATGGTAGCACGCTAAAGTG at -35 (score 5)
  hisZ (DORFOR_01586): ATP phosphoribosyltransferase regulatory subunit (EC 2.4.2.17)
  hisG (DORFOR_01585): ATP phosphoribosyltransferase catalytic subunit (EC 2.4.2.17)
  hisD (DORFOR_01584): Histidinol dehydrogenase (EC 1.1.1.23)
  hisB (DORFOR_01583): Imidazoleglycerol-phosphate dehydratase (EC 4.2.1.19)
  hisIE (DORFOR_01582): Phosphoribosyl-AMP cyclohydrolase (EC 3.5.4.19) / Phosphoribosyl-ATP pyrophosphatase (EC 3.6.1.31)

Biological process: Histidine biosynthesis
Effector: Histidine
Regulator family: TrpR
Regulator locus tag: DORFOR_03026
Regulog: HisR - Clostridia-3
